Thyroperoxidase, Inhibition leads to Thyroxine (T4) in serum, Decreased
Key event relationship 366, AOP-Wiki
Upstream event: Thyroperoxidase, Inhibition
Downstream event: Thyroxine (T4) in serum, Decreased

Taxa (evidence): Xenopus laevis (high), rat (high), chicken (moderate), human (high), zebrafish (high), fathead minnow (moderate), Amphibia (moderate), fish (high), mammals (high)
Life stages: All life stages (high)
Sex: Male (high), Female (high)

Part of:
- Inhibition of Thyroperoxidase and Subsequent Adverse Neurodevelopmental Outcomes in Mammals (AOP 42)
- Thyroperoxidase inhibition leading to increased mortality via reduced anterior swim bladder inflation (AOP 159)
- Thyroperoxidase inhibition leading to altered amphibian metamorphosis (AOP 175)
- Thyroperoxidase inhibition leading to altered visual function via altered retinal layer structure (AOP 363)

Description:
Thyroperoxidase (TPO) is the enzyme that catalyzes iodine organification of thyroglobulin to produce thyroglobulin (Tg)-bound T3 and T4 in the lumen of thyroid follicles. Tg-bound THs are endocytosed across the apical lumen-follicular cell membrane, undergo thyroglobulin proteolysis, followed by hormone section into the blood stream (see Taurog, 2005 for review). This indirect KER describes the relationship of TPO inhibition to reduced circulating levels of thyroid hormone (TH) in the serum.

Weight of evidence:
The weight of evidence linking thyroperoxidase inhibition to reductions in circulating serum TH is strong. Many studies support this basic linkage. There is no inconsistent data.

Biological plausibility:
It is a well-accepted fact that inhibition of the only enzyme capable of synthesizing THs, TPO, results in subsequent decrease in serum TH concentrations. A large amount of evidence from clinical and animal studies clearly support the commonly accepted dogma that inhibition of TPO leads to decreased serum THs.

Empirical evidence:
The majority of research in support of this KER involves exposure to known TPO inhibitors and measurement of serum hormones. There are many in vivo studies that link decreases in serum TH concentrations with exposure to xenobiotics that inhibit thyroperoxidase (TPO) in mammals (Brucker-Davis, 1998; Hurley, 1998; Boas et al., 2006; Crofton, 2008; Kohrle, 2008; Pearce and Braverman, 2009; Murk et al., 2013).
While these studies support the connection between exposure to a known TPO inhibitor and decreased TH, many of these studies do not empirically measure TPO inhibition or decreased TH synthesis. Thus, many studies support the indirect linkage between TPO inhibition (for chemicals identified as TPO inhibitors in in vivo or ex vivo studies) and decreased TH, with the well accepted theory that these proceed via decreased TH synthesis. That exposure to TPO inhibitors leads to decreased serum TH concentrations, via decreased TH synthesis is strongly supported by decades of mechanistic research in a variety of species.
This indirect relationship is also evidenced by the use of clinically-relevant anti-hyperthyroidism drugs, MMI and PTU (Laurberg & Anderson, 2014; Sundaresh et al., 2013). These drugs are both recognized TPO inhibitors and are part of a standard drug-based regimen of care for clinically hyperthyroid patients including those with Grave's disease. Serum THs are measured as the bioindicator of successful treatment with anti-hyperthyroidism drugs; the actual decrease in TH synthesis in the thyroid gland is implied in the efficacious use of these drugs (Trepanier, 2006).
In rats, MMI and PTU are often used as control chemicals to decrease serum THs to study biological phenomena related to disruption of TH homeostasis (many examples, including Zoeller and Crofton, 2005; Morreale de Escobar et al, 2004; Schwartz et al., 1997; Herwig et al., 2014; Wu et al., 2013; Pathak et al., 2011). Further, MMI is recommended as a positive control for use in the Amphibian Metamorphosis (Frog) Assay within Tier 1 of the U.S. EPA Endocrine Disruptor Screening Program (US EPA, 2009; Coady et al., 2010), an assay used to evaluate the potential for chemicals to disrupt TH homeostasis. PTU has been suggested as positive control chemical in the guidance for the Comparative Developmental Thyroid Assay (US EPA, 2005), a non-guideline assay used to evaluate the potential for chemicals to disrupt TH homeostasis during gestation and early neonatal development.
Additionally, evidence is available from studies investigating responses to TPO inhibitors in fish. For example, Stinckens et al. (2020) showed reduced whole body T4 concentrations in zebrafish larvae exposed to 50 or 100 mg/L methimazole, a potent TPO inhibitor, from immediately after fertilization until 21 or 32 days of age. Exposure to 37 or 111 mg/L propylthiouracil also reduced T4 levels after exposure up to 14, 21 and 32 days in the same study. Walter et al. (2019) showed that propylthiouracil had no effect on T4 levels in 24h old zebrafish, but decreased T4 levels of 72h old zebrafish. This difference is probably due to the onset of embryonic TH production between the age of 24 and 72 hours (Opitz et al., 2011). Stinckens et al. (2016) showed that exposure to 2-mercaptobenzothiazole (MBT), an environmentally relevant TPO inhibitor, decreased whole body T4 levels in continuously exposed 5 and 32 day old zebrafish larvae. A high concentration of MBT also decreased whole body T4 levels in 6 day old fathead minnows, but recovery was observed at the age of 21 days although the fish were kept in the exposure medium (Nelson et al., 2016). Crane et al. (2006) showed decreased T4 levels in 28 day old fathead minnows continuously exposed to 32 or 100 µg/L methimazole.
Thus, an indirect key event relationship between TPO inhibition and decreased serum THs is strongly supported by a large database of clinical medicine and investigative research with whole animals (with a great deal of supporting evidence in rats and frogs).
Temporal Evidence: In mammals, the temporal nature of this KER is applicable to all life stages, including development (Seed et al., 2005). The qualitative impact of TPO inhibition on serum hormones is similar across all ages in mammals. The temporal nature of the impact on serum THs by TPO inhibitors in developmental exposure studies is evidenced by the duration of exposure and developmental age (Goldey et al., 1995; Ahmed et al., 2010; Tietge et al., 2010), as well as recovery after cessation of exposure (Cooke et al., 1993; Goldey et al., 1995; Sawin et al., 1998; Axelstad et al., 2008; Shibutani et al., 2009; Lasley and Gilbert, 2011). The temporal relationship between TPO inhibitor exposure duration and serum hormone decreases in adult organisms has been widely demonstrated (e.g., Hood et al., 1999; Mannisto et al., 1979). In addition, MMI and PTU induced decreases in serum T4 are alleviated by TH replacement in both fetal and postnatal age rats (Calvo et al., 1990; Sack et al., 1995; Goldey and Crofton, 1998). Computational modeling of the thyroid also provides evidence for the indirect temporal relationship between these two KEs (e.g., Degon et al., 2008; Fisher et a., 2013).
In oviparous fish such as zebrafish and fathead minnow, the nature of this KER depends on the life stage since the earliest stages of embryonic development rely on maternal thyroid hormones transferred to the eggs. Embryonic thyroid hormone synthesis is activated later during embryo-larval development. (See Domain of applicability)
Dose-Response Evidence: Empirical data is available from enough studies in animals treated with TPO inhibitors during development to make it readily accepted dogma that a dose-response relationship exists between TPO inhibition and serum TH concentrations. Again, these studies do not empirically measure TPO inhibition or decreased TH synthesis, but rely on the strong support of decades of mechanistic research in a variety of species of the causative relationship between these KEs. Examples of dose-responsive changes in TH concentrations following developmental exposure to TPO inhibitors include studies a variety of species, including: rodents (Blake and Henning, 1985; Goldey et al., 1995; Sawin et al., 1998); frogs (Tietge et al., 2013); fish tissue levels (Elsalini and Rohr, 2003.); and, chickens (Wishe et al., 1979). Computational modeling of the thyroid also provides evidence for the indirect dose-response relationship between these two KEs (e.g., Leonard et al., 2016; Fisher et a., 2013).

Uncertainties and inconsistencies:
There are no inconsistencies in this KER, but there are some uncertainties. The predominant uncertainty regarding the indirect key event relationship between inhibition of TPO activity and decreased serum T4 is the quantitative nature of this relationship, i.e., to what degree must TPO be inhibited in order to decrease serum T4 by a certain magnitude. Many animal (rat) studies typically employ relatively high exposures of TPO-inhibiting chemicals that result in hypothyroidism (severe decrements in T4 and T3). Thus, a dose-response relationship between TPO inhibition and decreased serum T4 is not typically defined. However, there are numerous publications demonstrating clear dose- and duration- dependent relationships between TPO inhibitors dose and reduced serum T3 and T4 in rodent models (see for example: Cooper et al., 1983; Hood et al., 1999; Goldey et al., 2005; Gilbert, 2011). The relationship between maternal and fetal levels of hormone following chemically-induced TPO inhibiton has not been well characterized and may differ based on kinetics. Reductions in serum TH in the fetus, in rats and humans is derived from a chemical's effect on the maternal thyroid gland as well as the fetal thyroid gland.

Quantitative understanding:
Hassan et al. (2017, 2020) and Handa et al. (2021) worked out a quantitative model to predict serum T4 levels based on TPO inhibition in rats.

Response-response relationship:
The indirect linkage between exposure to known TPO inhibitors and decreased serum TH has not been defined quantitatively. The two key event relationships that mediate this relationship (TPO inhibition leading to decreased TH synthesis, and decreased TH synthesis leading to decreased serum TH) have been incorporated into some quantitative models. A quantitative biologically-based dose-response model for iodine deficiency in the rat includes relationships between thyroidal T4 synthesis and serum T4 concentrations in developing rats Fisher et al. (2013). Ekerot et al. (2012) modeled TPO, T3, T4 and TSH in dogs and humans based on exposure to myeloperoxidase inhibitors that also inhibit TPO and was recently adapted for rat (Leonard et al., 2016). While the original model predicted serum TH and TSH levels as a function of oral dose, it was not used to explicitly predict the relationship between serum hormones and TPO inhibition, or TH synthesis. Leonard et al. (2016) recently incorporated TPO inhibition into the model. Degon et al (2008) developed a human thyroid model that includes TPO but does not make quantitative prediction of organification changes due to inhibition of the TPO enzyme.

Taxonomic applicability:
Taxonomic: Use of TPO inhibitors as anti-hyperthyroidism drugs in humans and pets (Emiliano et al., 2010; Trepanier, 2006) and effects of these drugs on serum TH concentrations in rats (US EPA, 2005), amphibian, fish and avian species (Coady et al., 2010; Grommen et al., 2011; Nelson et al., 2016; Rosebrough et al., 2006; Stinckens et al.; 2020; Tietge et al., 2012), strongly supports a causative linkage between inhibition of TPO and decreased serum T4 across species. Therefore, this KER is plausibly applicable across vertebrate species.
According to the evaluation of the empirical taxonomic domain of applicability (tDOA) of an adverse outcome pathway network for thyroid hormone system disruption (THSD) by Haigis et al., 2023, the level of confidence for a linkage between TPO inhibition and reduced thyroid hormone (TH) levels was considered high for mammals and fish (Dong et al., 2020, Fang et al., 2022, Hassan et al., 2020, Hornung et al., 2015, Jomaa et al., 2015, Nelson et al., 2016, O’Shaughnessy et al., 2018, Paul et al., 2013, Raldua and Babin, 2009, Ramhøj et al., 2021, 2022, Schmutzler et al., 2007, Stinckens et al., 2016, 2020, Thienpont et al., 2011, Tietge et al., 2013, Vickers et al., 2012, Wu et al., 2016) and moderate for amphibians (Haselman et al., 2020, Tietge et al., 2010, 2013). This was supported by structural protein conservation analysis by Lalone et al., 2018 and Haigis et al., 2023. Structural protein conservation of mammalian, fish, amphibian, reptilian and avian TPO was found compared to the human (Homo sapiens) protein target using the U.S. Environmental Protection Agency’s Sequence Alignment to Predict Across Species Susceptibility (SeqAPASS v6.0; seqapass.epa.gov/seqapass/) tool, while acknowledging the potential existence of interspecies differences in conservation. No empirical evidence linking TPO inhibition to THSD was found for reptiles and birds.
Life stage: Applicability to certain life stages may depend on the species and their dependence on maternally transferred thyroid hormones during the earliest phases of development. The earliest life stages of teleost fish rely on maternally transferred THs to regulate certain developmental processes until embryonic TH synthesis is active (Power et al., 2001). As a result, TPO inhibition is not expected to decrease TH synthesis during these earliest stages of development. In zebrafish, Opitz et al. (2011) showed the formation of a first thyroid follicle at 55 hours post fertilization (hpf), Chang et al. (2012) showed a first significant TH increase at 120 hpf and Walter et al. (2019) showed clear TH production already at 72 hpf but did not analyse time points between 24 and 72 hpf. In fathead minnows, a significant increase of whole body TH levels was already observed between 1 and 2 dpf, which corresponds to the appearance of the thyroid anlage at 35 hpf prior to the first observation of thyroid follicles at 58 hpf (Wabuke-Bunoti and Firling, 1983). Therefore, iIt is still uncertain when exactly embryonic TH synthesis is activated and how this determines sensitivity to TH system disruptors.
Sex: The KE is plausibly applicable to both sexes. THs are essential in both sexes and the components of the HPT-axis are identical in both sexes. There can however be sex-dependent differences in the sensitivity to the disruption of TH levels and the magnitude of the response. In humans, females appear more susceptible to hypothyroidism compared to males when exposed to certain halogenated chemicals (Hernandez‐Mariano et al., 2017; Webster et al., 2014). In adult zebrafish, Liu et al. (2019) showed sex-dependent changes in TH levels and mRNA expression of regulatory genes including corticotropin releasing hormone (crh), thyroid stimulating hormone (tsh) and deiodinase 2 after exposure to organophosphate flame retardants. The underlying mechanism of any sex-related differences remains unclear.

References:
Ahmed OM, Abd El-Tawab SM, Ahmed RG. Effects of experimentally induced maternal hypothyroidism and hyperthyroidism on the development of rat offspring: I. The development of the thyroid hormones-neurotransmitters and adenosinergic system interactions. Int J Dev Neurosci. 2010 28(6):437-54
Axelstad M, Hansen PR, Boberg J, Bonnichsen M, Nellemann C, Lund SP, Hougaard KS, Hass U. Developmental neurotoxicity of propylthiouracil (PTU) in rats: relationship between transient hypothyroxinemia during development and long-lasting behavioural and functional changes. Toxicol Appl Pharmacol. 2008 232(1):1-13.
Blake HH, Henning SJ. Effect of propylthiouracil dose on serum thyroxine, growth, and weaning in young rats. Am J Physiol. 1985 248(5 Pt 2):R524-30.
Boas M, Feldt-Rasmussen U, Skakkebaek NE, Main KM. Environmental chemicals and thyroid function. Eur J Endocrinol. 2006 154:599-611.
Brucker-Davis F. Effects of environmental synthetic chemicals on thyroid function. Thyroid. 1998 8:827-56.
Calvo R, Obregón MJ, Ruiz de Oña C, Escobar del Rey F, Morreale de Escobar G. Congenital hypothyroidism, as studied in rats. Crucial role of maternal thyroxine but not of 3,5,3'-triiodothyronine in the protection of the fetal brain. J Clin Invest. 1990 Sep;86(3):889-99.
Chang J, Wang M, Gui W, Zhao Y, Yu L, Zhu G. 2012. Changes in thyroid hormone levels during zebrafish development. Zoological Science. 29(3):181-184.
Coady K, Marino T, Thomas J, Currie R, Hancock G, Crofoot J, McNalley L, McFadden L, Geter D, Klecka G. 2010. Evaluation of the amphibian metamorphosis assay: exposure to the goitrogen methimazole and the endogenous thyroid hormone L-thyroxine. Environmental toxicology and chemistry / SETAC. Apr;29:869-880.
Cooke PS, Kirby JD, Porcelli J. Increased testis growth and sperm production in adult rats following transient neonatal goitrogen treatment: optimization of the propylthiouracil dose and effects of methimazole. J Reprod Fertil. 1993 97(2):493-9
Cooper DS, Kieffer JD, Halpern R, Saxe V, Mover H, Maloof F, Ridgway EC (1983) Propylthiouracil (PTU) pharmacology in the rat. II. Effects of PTU on thyroid function. Endocrinology 113:921-928.
Crane, H.M., Pickford, D.B., Hutchinson, T.H., Brown, J.A., 2006. The effects of methimazole on development of the fathead minnow, pimephales promelas, from embryo to adult. Toxicological Sciences 93, 278-285.
Crofton KM Thyroid disrupting chemicals: mechanisms and mixtures. Int J Androl. 2008 31:209-23
Degon, M., Chipkin, S.R., Hollot, C.V., Zoeller, R.T., and Chait, Y. (2008). A computational model of the human thyroid. Mathematical Biosciences 212: 22–53.
Dong, H., Godlewska, M., and Wade, M. G. (2020). A rapid assay of human thyroid peroxidase activity. Toxicol. In Vitro 62, 104662.
Ekerot P, Ferguson D, Glämsta EL, Nilsson LB, Andersson H, Rosqvist S, Visser SA. Systems pharmacology modeling of drug-induced modulation of thyroid hormones in dogs and translation to human. Pharm Res. 2013 Jun;30(6):1513-24.
Elsalini OA, Rohr KB.: Phenylthiourea disrupts thyroid function in developing zebrafish. Dev Genes Evol 212, 593-8, 2003.
Emiliano, A.B., Governale, L., Parks, M., Cooper, D.S., 2010. Shifts in propylthiouracil and methimazole prescribing practices: antithyroid drug use in the United States from 1991 to 2008. J. Clin. Endocrinol. Metab. 95, 2227–2233.
Fang, Y., Wan, J. P., Zhang, R. J., Sun, F., Yang, L., Zhao, S. X., Dong, M., and Song, H. D. (2022). Tpo knockout in zebrafish partially recapitulates clinical manifestations of congenital hypothyroidism and reveals the involvement of TH in proper development of glucose homeostasis. Gen. Comp. Endocrinol. 323–324, 114033.
Fisher JW, Li S, Crofton K, Zoeller RT, McLanahan ED, Lumen A, Gilbert ME. Evaluation of iodide deficiency in the lactating rat and pup using a biologically based dose-response model. Toxicol Sci. 2013 132(1):75-86.
Gilbert ME. 2011. Impact of low-level thyroid hormone disruption induced by propylthiouracil on brain development and function. Toxicol Sci. 124:432-445.
Goldey ES, Crofton KM. Thyroxine replacement attenuates hypothyroxinemia, hearing loss, and motor deficits following developmental exposure to Aroclor 1254 in rats. Toxicol Sci. 1998 Sep;45(1):94-105.
Goldey ES, Kehn LS, Rehnberg GL, Crofton KM. Effects of developmental hypothyroidism on auditory and motor function in the rat. Toxicol Appl Pharmacol. 1995 135(1):67-76.
Grommen, S.V., Iwasawa, A., Beck, V., Darras, V.M., De Groef, B., 2011. Ontogenic expression profiles of thyroid-specific genes in embryonic and hatching chicks. Domest. Anim. Endocrinol. 40, 10–18.
Haigis A-C., Vergauwen L., LaLone C.A., Villeneuve D.L., O'Brien J.M., Knapen D. (2023). Cross-species applicability of an adverse outcome pathway network for thyroid hormone system disruption. Toxicol Sci. 195, 1-27.
Handa S, Hassan I, Gilbert M, El-Masri H. 2021. Mechanistic Computational Model for Extrapolating In Vitro Thyroid Peroxidase (TPO) Inhibition Data to Predict Serum Thyroid Hormone Levels in Rats. Toxicological Sciences 183(1):36-48.
Haselman, J. T., Olker, J. H., Kosian, P. A., Korte, J. J., Swintek, J. A., Denny, J. S., Nichols, J. W., Tietge, J. E., Hornung, M. W., and Degitz, S. J. (2020). Targeted pathway-based in vivo testing using thyroperoxidase inhibition to evaluate plasma thyroxine as a surrogate metric of metamorphic success in model amphibian Xenopus laevis. Toxicol. Sci. 175, 236–250.
Hassan I, El-Masri H, Ford J, Brennan A, Handa S, Friedman KP, Gilbert ME. 2020. Extrapolating In Vitro Screening Assay Data for Thyroperoxidase Inhibition to Predict Serum Thyroid Hormones in the Rat. Toxicological Sciences 173(2):280-292.
Hassan I, El-Masri H, Kosian PA, Ford J, Degitz SJ, Gilbert ME. 2017. Neurodevelopment and Thyroid Hormone Synthesis Inhibition in the Rat: Quantitative Understanding Within the Adverse Outcome Pathway Framework. Toxicological Sciences 160(1):57-73.
Hernandez-Mariano JA, Torres-Sanchez L, Bassol-Mayagoitia S, Escamilla-Nunez M, Cebrian ME, Villeda-Gutierrez EA, Lopez-Rodriguez G, Felix-Arellano EE, Blanco-Munoz J. 2017. Effect of exposure to p,p '-dde during the first half of pregnancy in the maternal thyroid profile of female residents in a mexican floriculture area. Environmental Research. 156:597-604.
Herwig A, Campbell G, Mayer CD, Boelen A, Anderson RA, Ross AW, Mercer JG, Barrett P. 2014. A thyroid hormone challenge in hypothyroid rats identifies T3 regulated genes in the hypothalamus and in models with altered energy balance and glucose homeostasis. Thyroid: Nov;24:1575-1593.
Hood A, Liu YP, Gattone VH, 2nd, Klaassen CD (1999) Sensitivity of thyroid gland growth to thyroid stimulating hormone (TSH) in rats treated with antithyroid drugs. Toxicol Sci 49:263-271.
Hornung, M. W., Kosian, P. A., Haselman, J. T., Korte, J. J., Challis, K., Macherla, C., Nevalainen, E., and Degitz, S. J. (2015). In vitro, ex vivo, and in vivo determination of thyroid hormone modulating activity of benzothiazoles. Toxicol. Sci. 146, 254–264.
Hurley PM. Mode of carcinogenic action of pesticides inducing thyroid follicular cell tumors in rodents. Environ Health Perspect. 1998 106:437-45.
Jomaa, B., De Haan, L. H. J., Peijnenburg, A. A. C. M., Bovee, T. F. H., Aarts, J. M. M. J. G., and Rietjens, I. M. C. M. (2015). Simple and rapid in vitro assay for detecting human thyroid peroxidase disruption. Altex 32, 191–200.
Köhrle J. Environment and endocrinology: the case of thyroidology. Ann Endocrinol (Paris). 2008 69:116-22.
Lalone, C. A., Villeneuve, D. L., Doering, J. A., Blackwell, B. R., Transue, T. R., Simmons, C. W., Swintek, J., Degitz, S. J., Williams, A. J., and Ankley, G. T. (2018). Evidence for cross species extrapolation of mammalian-based high-throughput screening assay results. Environ. Sci. Technol. 52, 13960–13971.
Lasley SM, Gilbert ME. Developmental thyroid hormone insufficiency reduces expression of brain-derived neurotrophic factor (BDNF) in adults but not in neonates. Neurotoxicol Teratol. 2011 33(4):464-72
Laurberg P, Andersen SL. 2014. Therapy of endocrine disease: antithyroid drug use in early pregnancy and birth defects: time windows of relative safety and high risk? Eur J Endocrinol. 2014 Jul;171(1):R13-20.
Leonard JA, Tan YM, Gilbert M, Isaacs K, El-Masri H. Estimating margin of exposure to thyroid peroxidase inhibitors using high-throughput in vitro data, high-throughput exposure modeling, and physiologically based pharmacokinetic/pharmacodynamic modeling. Toxicol Sci. 2016 151(1):57-70.
Liu XS, Cai Y, Wang Y, Xu SH, Ji K, Choi K. 2019. Effects of tris(1,3-dichloro-2-propyl) phosphate (tdcpp) and triphenyl phosphate (tpp) on sex-dependent alterations of thyroid hormones in adult zebrafish. Ecotoxicology and Environmental Safety. 170:25-32.
Männistö PT, Ranta T, Leppäluoto J. Effects of methylmercaptoimidazole (MMI), propylthiouracil (PTU), potassium perchlorate (KClO4) and potassium iodide (KI) on the serum concentrations of thyrotrophin (TSH) and thyroid hormones in the rat. Acta Endocrinol (Copenh). 1979 91(2):271-81.
Morreale de Escobar G, Obregon MJ, Escobar del Rey F (2004) Role of thyroid hormone during early brain development. Eur J Endocrinol 151 Suppl 3:U25-37.
Murk AJ, Rijntjes E, Blaauboer BJ, Clewell R, Crofton KM, Dingemans MM, Furlow JD, Kavlock R, Köhrle J, Opitz R, Traas T, Visser TJ, Xia M, Gutleb AC. Mechanism-based testing strategy using in vitro approaches for identification of thyroid hormone disrupting chemicals. Toxicol In Vitro. 2013 27:1320-46.
Nelson, K., Schroeder, A., Ankley, G., Blackwell, B., Blanksma, C., Degitz, S., Flynn, K., Jensen, K., Johnson, R., Kahl, M., Knapen, D., Kosian, P., Milsk, R., Randolph, E., Saari, T., Stinckens, E., Vergauwen, L., Villeneuve, D., 2016. Impaired anterior swim bladder inflation following exposure to the thyroid peroxidase inhibitor 2-mercaptobenzothiazole part I: Fathead minnow. Aquatic Toxicology 173, 192-203.
Opitz, R., Maquet, E., Zoenen, M., Dadhich, R., Costagliola, S., 2011. TSH Receptor Function Is Required for Normal Thyroid Differentiation in Zebrafish. Molecular Endocrinology 25, 1579-1599.
O’Shaughnessy, K. L., Kosian, P. A., Ford, J. L., Oshiro, W. M., Degitz, S. J., and Gilbert, M. E. (2018). Developmental thyroid hormone insufficiency induces a cortical brain malformation and learning impairments: A cross-fostering study. Toxicol. Sci. 163, 101–115.
Pathak A, Sinha RA, Mohan V, Mitra K, Godbole MM. 2011. Maternal thyroid hormone before the onset of fetal thyroid function regulates reelin and downstream signaling cascade affecting neocortical neuronal migration. Cerebral Cortex. 21:11-21.
Paul, K. B., Hedge, J. M., Macherla, C., Filer, D. L., Burgess, E., Simmons, S. O., Crofton, K. M., and Hornung, M. W. (2013). Cross-species analysis of thyroperoxidase inhibition by xenobiotics demonstrates conservation of response between pig and rat. Toxicology 312, 97–107.
Pearce EN, Braverman LE. Environmental pollutants and the thyroid. Best Pract Res Clin Endocrinol Metab. 2009 23:801-1.
Power DM, Llewellyn L, Faustino M, Nowell MA, Bjornsson BT, Einarsdottir IE, Canario AV, Sweeney GE. 2001. Thyroid hormones in growth and development of fish. Comp Biochem Physiol C Toxicol Pharmacol. 130(4):447-459.
Raldua, D., and Babin, P. J. (2009). Simple, rapid zebrafish larva bioassay for assessing the potential of chemical pollutants and drugs to disrupt thyroid gland function. Environ. Sci. Technol. 43, 6844–6850.
Ramhøj, L., Frädrich, C., Svingen, T., Scholze, M., Wirth, E. K., Rijntjes, E., Köhrle, J., Kortenkamp, A., and Axelstad, M. (2021). Testing for heterotopia formation in rats after developmental exposure to selected in vitro inhibitors of thyroperoxidase. Environ. Pollut. 283, 117135.
Ramhøj, L., Svingen, T., Frädrich, C., Rijntjes, E., Wirth, E. K., Pedersen, K., Köhrle, J., and Axelstad, M. (2022). Perinatal exposure to the thyroperoxidase inhibitors methimazole and amitrole perturbs thyroid hormone system signaling and alters motor activity in rat offspring. Toxicol. Lett. 354, 44–55.
Rosebrough, R.W., Russell, B.A., McMurtry, J.P., 2006. Studies on doses of methimazole (MMI) and its administration regimen on broiler metabolism. Comp. Biochem. Physiol. A: Mol. Integr. Physiol. 143, 35–41.
Sack J, Weller A, Rigler O, Rozin A.A simple model for studying the correction of in utero hypothyroidism in the rat. Pediatr Res. 1995 37(4 Pt 1):497-501.
Sawin S, Brodish P, Carter CS, Stanton ME, Lau C. Development of cholinergic neurons in rat brain regions: dose-dependent effects of propylthiouracil-induced hypothyroidism. Neurotoxicol Teratol. 1998 20(6):627-35
Schmutzler, C., Gotthardt, I., Hofmann, P. J., Radovic, B., Kovacs, G., Stemmler, L., Nobis, I., Bacinski, A., Mentrup, B., Ambrugger, P., et al. (2007). Endocrine disruptors and the thyroid gland- a combined in vitro and in vivo analysis of potential new biomarkers. Environ. Health Perspect. 115, 77–83.
Schwartz HL, Ross ME, Oppenheimer JH (1997) Lack of effect of thyroid hormone on late fetal rat brain development. Endocrinology 138:3119-3124.
Seed J, Carney EW, Corley RA, Crofton KM, DeSesso JM, Foster PM, Kavlock R, Kimmel G, Klaunig J, Meek ME, Preston RJ, Slikker W Jr, Tabacova S, Williams GM, Wiltse J, Zoeller RT, Fenner-Crisp P, Patton DE. Overview: Using mode of action and life stage information to evaluate the human relevance of animal toxicity data. Crit Rev Toxicol. 2005 35(8-9):664-72.
Shibutani M, Woo GH, Fujimoto H, Saegusa Y, Takahashi M, Inoue K, Hirose M, Nishikawa A. Assessment of developmental effects of hypothyroidism in rats from in utero and lactation exposure to anti-thyroid agents. Reprod Toxicol. 2009 Nov;28(3):297-307
Stinckens, E., Vergauwen, L., Blackwell, B.R., Anldey, G.T., Villeneuve, D.L., Knapen, D., 2020. Effect of Thyroperoxidase and Deiodinase Inhibition on Anterior Swim Bladder Inflation in the Zebrafish. Environmental Science & Technology 54, 6213-6223.
Stinckens, E., Vergauwen, L., Schroeder, A., Maho, W., Blackwell, B., Witters, H., Blust, R., Ankley, G., Covaci, A., Villeneuve, D., Knapen, D., 2016. Impaired anterior swim bladder inflation following exposure to the thyroid peroxidase inhibitor 2-mercaptobenzothiazole part II: Zebrafish. Aquatic Toxicology 173, 204-217.
Sundaresh V, Brito JP, Wang Z, Prokop LJ, Stan MN, Murad MH, Bahn RS. 2013. Comparative effectiveness of therapies for Graves' hyperthyroidism: a systematic review and network meta-analysis. The Journal of clinical endocrinology and metabolism. 98:3671-3677.
Taurog A. 2005. Hormone synthesis. In: Werner and Ingbar’s The Thyroid: A Fundamental and Clinical Text (Braverman LE, Utiger RD, eds). Philadelphia:Lippincott, Williams and Wilkins, 47–81.
Taurog, a, Dorris, M. L., & Doerge, D. R. (1996). Mechanism of simultaneous iodination and coupling catalyzed by thyroid peroxidase. Archives of Biochemistry and Biophysics, Taurog A. Molecular evolution of thyroid peroxidase. Biochimie. 1999 May;81(5):557-62.
Thienpont, B., Tingaud-Sequeira, A., Prats, E., Barata, C., Babin, P. J., and Raldùa, D. (2011). Zebrafish eleutheroembryos provide a suitable vertebrate model for screening chemicals that impair thyroid hormone synthesis. Environ. Sci. Technol. 45, 7525–7532.
Tietge JE, Butterworth BC, Haselman JT, Holcombe GW, Hornung MW, Korte JJ, Kosian PA, Wolfe M, Degitz SJ. Early temporal effects of three thyroid hormone synthesis inhibitors in Xenopus laevis. Aquat Toxicol. 2010 Jun 1;98(1):44-50.
Tietge JE, Degitz SJ, Haselman JT, Butterworth BC, Korte JJ, Kosian PA, Lindberg-Livingston AJ, Burgess EM, Blackshear PE, Hornung MW. Inhibition of the thyroid hormone pathway in Xenopus laevis by 2-mercaptobenzothiazole. Aquat Toxicol. 2013 15;126:128-36
Tietge, J.E., Degitz, S.J., Haselman, J.T., Butterworth, B.C., Korte, J.J., Kosian, P.A., Lindberg-Livingston, A.J., Burgess, E.M., Blackshear, P.E., Hornung, M.W., 2012. Inhibition of the thyroid hormone pathway in Xenopus laevis by 2- mercaptobenzothiazole. Aquat. Toxicol. 126C, 128–136.
Trepanier, L.A., 2006. Medical management of hyperthyroidism. Clin. Tech. Small Anim. Pract. 21, 22–28.
U.S. Environmental Protection Agency. 2005. Guidance for Thyroid Assays in Pregnant Animals, Fetuses, and Postnatal Animals, and Adult Animals. Office of Pesticide Programs, Health Effects Division, Washington, DC
U.S. Environmental Protection Agency. 2009. Endocrine Disruptor Screening Program Test Guidelines OPPTS 890.1100: Amphibian Metamorphosis (Frog). Washington, DC.
Vickers, A. E. M., Heale, J., Sinclair, J. R., Morris, S., Rowe, J. M., and Fisher, R. L. (2012). Thyroid organotypic rat and human cultures used to investigate drug effects on thyroid function, hormone synthesis and release pathways. Toxicol. Appl. Pharmacol. 260, 81–88.
Wabukebunoti MAN, Firling CE. 1983. The prehatching development of the thyroid-gland of the fathead minnow, pimephales-promelas (rafinesque). General and Comparative Endocrinology. 49(2):320-331.
Walter, K.M., Miller, G.W., Chen, X.P., Yaghoobi, B., Puschner, B., Lein, P.J., 2019. Effects of thyroid hormone disruption on the ontogenetic expression of thyroid hormone signaling genes in developing zebrafish (Danio rerio). General and Comparative Endocrinology 272, 20-32.
Webster GM, Venners SA, Mattman A, Martin JW. 2014. Associations between perfluoroalkyl acids (pfass) and maternal thyroid hormones in early pregnancy: A population-based cohort study. Environmental Research. 133:338-347.
Wishe H I, Rolle-Getz G K, and Goldsmith E D.: The effects of aminotriazole (ATZ) on the thyroid gland and the development of the white leghorn chick. Growth 43, 238-251, 1979
Wu S, Tan G, Dong X, Zhu Z, Li W, Lou Z, Chai Y. 2013. Metabolic profiling provides a system understanding of hypothyroidism in rats and its application. PloS one.8:e55599.
Wu, Y., Beland, F. A., and Fang, J. L. (2016). Effect of triclosan, triclocarban, 2,20,4,40-tetrabromodiphenyl ether, and bisphenol a on the iodide uptake, thyroid peroxidase activity, and expression of genes involved in thyroid hormone synthesis. Toxicol. In Vitro 32, 310–319.
Zoeller RT, Crofton KM (2005) Mode of action: developmental thyroid hormone insufficiency--neurological abnormalities resulting from exposure to propylthiouracil. Crit Rev Toxicol 35:771-781.